Text mining of the figure suggests these Homo sapiens genes: AKT1, IRS1, IRS2, TLR2, TLR4

Caption: Insulin resistance in obesity. Obesity is associated with hypoxia, inflammation, and lipolysis. These conditions can lead to insulin resistance by impairment of insulin receptor substrate (IRS)/phosphatidyl inositol-3 kinase (PI3K)/AKT pathway. The c-Jun amino-terminal kinase (JNK), Toll-like receptors (TLRs), Akt substrate of 160 kDa (AS160), and AKT/serine (Ser)-1177 are the sensing points that hypoxia and inflammatory factors can inhibit insulin signaling. It should be noted that not all the above signaling occurs in every cell. GLUT: Glucose transporter; IKKB: IκB kinase β; IR: Insulin receptor; mTORC: Mammalian target of rapamycin complex; PDK1: 3-Phosphoinositide-dependent protein kinase 1; Ser307: Serine 307; TNF-α-R: Tumor necrosis factor-α receptor; Tyr P: Phosphorylated tyrosine.
Paper: Hypoxia in Obesity and Diabetes: Potential Therapeutic Effects of Hyperoxia and Nitrate. Reza Norouzirad, et al. Oxid Med Cell Longev. 2017;2017:5350267. PMC5457776, Figure 1
Pathway figure: Insulin resistance in obesity
